MNXR153790: 13-methyl-3-hydroxy-tetra-decanoyl-ACP hydro-lyase

Reaction: 13-methyl-3-hydroxy-tetra-decanoyl-ACP (MNXM1091609) = 13-methyl-trans-tetra-dec-2-enoyl-ACP (MNXM1091612) + H2O (WATER)
Not balanced or not checked.
Compounds:
- 13-methyl-3-hydroxy-tetra-decanoyl-ACP (MNXM1091609; biggM:13m3htdACP)
- 13-methyl-trans-tetra-dec-2-enoyl-ACP (MNXM1091612; biggM:13mttd2eACP)
- H2O (WATER; mnx:WATER), H2O, charge 0, SMILES [H]O[H]

The same reaction in each source database:
- BiGG 13M3HTDAHL (13-methyl-3-hydroxy-tetra-decanoyl-ACP hydro-lyase): H2O H2O + 13-methyl-trans-tetra-dec-2-enoyl-ACP = 13-methyl-3-hydroxy-tetra-decanoyl-ACP
